GDP-alpha-D-mannose biosynthesis in Pseudomonas aeruginosa (strain ATCC 15692 / DSM 22644 / CIP 104116 / JCM 14847 / LMG 12228 / 1C / PRS 101 / PAO1)

Class: Nucleotide-sugar biosynthesis

Sub-pathway: alpha-D-mannose 1-phosphate from D-fructose 6-phosphate
Step 1 of 2: Alginate biosynthesis protein AlgA, gene algA (PA3551), UniProt P07874, EC 5.3.1.8, 2.7.7.13
  D-mannose 6-phosphate = D-fructose 6-phosphate [RHEA:12356] PMID:1846611
  alpha-D-mannose 1-phosphate + GTP + H(+) = GDP-alpha-D-mannose + diphosphate [RHEA:15229] PMID:1846611
  Cofactors: Co(2+)
  Function: Produces a precursor for alginate polymerization. The alginate layer provides a protective barrier against host immune defenses and antibiotics.
Step 2 of 2: Phosphomannomutase/phosphoglucomutase, gene algC (PA5322), UniProt P26276, EC 5.4.2.2, 5.4.2.8
  alpha-D-mannose 1-phosphate = D-mannose 6-phosphate [RHEA:11140] PMID:8050998
  alpha-D-glucose 1-phosphate = alpha-D-glucose 6-phosphate [RHEA:23536] PMID:8050998
  Cofactors: Mg(2+)
  Regulation: Requires glucose 1,6-bisphosphate (G1,6P) as an activator (PubMed:11716469, PubMed:8050998). Reaction making glucose 6-phosphate is subject to substrate inhibition, reactions making mannose 1-phosphate or glucose 1-phosphate are not. 1-deoxyglucose 6-phosphate competitively inhibits glucose 1-phosphate (PubMed:11716469). Inhibited by xylose 1-phosphate (PubMed:16880541).
  Function: Highly reversible phosphoryltransferase. The phosphomannomutase activity produces a precursor for alginate polymerization, the alginate layer causes a mucoid phenotype and provides a protective barrier against host immune defenses and antibiotics. Also involved in core lipopolysaccaride (LPS) biosynthesis due to its phosphoglucomutase activity. Essential for rhamnolipid production, an exoproduct correlated with pathogenicity (PubMed:10481091). Required for biofilm production. The reaction proceeds via 2 processive phosphoryl transferase reactions; first from enzyme-phospho-Ser-108 to the substrate (generating a bisphosphorylated substrate intermediate and a dephosphorylated enzyme), a 180 degree rotation of the intermediate (probably aided by movement of domain 4), and subsequent transfer of phosphate back to the enzyme (PubMed:11716469, PubMed:16595672, PubMed:16880541, PubMed:22242625).

Sub-pathway: GDP-alpha-D-mannose from alpha-D-mannose 1-phosphate (GTP route)
Step 1 of 1: Alginate biosynthesis protein AlgA, gene algA (PA3551), UniProt P07874, EC 5.3.1.8, 2.7.7.13
  D-mannose 6-phosphate = D-fructose 6-phosphate [RHEA:12356] PMID:1846611
  alpha-D-mannose 1-phosphate + GTP + H(+) = GDP-alpha-D-mannose + diphosphate [RHEA:15229] PMID:1846611
  Cofactors: Co(2+)
